Pathway: biotin biosynthesis
Organism: Nitrosomonas eutropha (strain DSM 101675 / C91 / Nm57)

Class: Cofactor biosynthesis

Member: 8-amino-7-oxononanoate synthase, gene bioF (Neut_2137), UniProt Q0AE73, EC 2.3.1.47
  6-carboxyhexanoyl-[ACP] + L-alanine + H(+) = (8S)-8-amino-7-oxononanoate + holo-[ACP] + CO2 [RHEA:42288]
  Cofactors: pyridoxal 5'-phosphate
  Function: Catalyzes the decarboxylative condensation of pimeloyl-[acyl-carrier protein] and L-alanine to produce 8-amino-7-oxononanoate (AON), [acyl-carrier protein], and carbon dioxide.
  Evidence for the pathway: by sequence model

Sub-pathway: biotin from 7,8-diaminononanoate
Step 2 of 2: Biotin synthase, gene bioB (Neut_2138), UniProt Q0AE72, EC 2.8.1.6
  (4R,5S)-dethiobiotin + (sulfur carrier)-SH + 2 reduced [2Fe-2S]-[ferredoxin] + 2 S-adenosyl-L-methionine = (sulfur carrier)-H + biotin + 2 5'-deoxyadenosine + 2 L-methionine + 2 oxidized [2Fe-2S]-[ferredoxin] [RHEA:22060]
  Cofactors: [4Fe-4S] cluster, [2Fe-2S] cluster
  Function: Catalyzes the conversion of dethiobiotin (DTB) to biotin by the insertion of a sulfur atom into dethiobiotin via a radical-based mechanism.
  Evidence for the pathway: by sequence model
